Organism: Pseudomonas aeruginosa PAO1
Location: Cytoplasmic
General function: oxidation-reduction process
Specific function: electron carrier activity, iron-sulfur cluster binding, oxidoreductase activity

Gene Ontology
Function: electron carrier activity; iron-sulfur cluster binding; oxidoreductase activity
Process: oxidation-reduction process

Protein: probable aromatic hydrocarbon reductase (PA5236); also called ubiB